# The Holin of Pseudomonas phage HZ2201 (HolinPP) Family (TC 1.E.67)

Transporter Classification Database family. Class 1: Channels/Pores; subclass 1.E: Holins. 6 transport systems.

1.E.67.1.1  Holin of Pseudomonas lytic phage HZ2201 of 72 aas and 2 TMSs. This phage shows antibiofilm efficacy against P. aeruginosa (Fei et al. 2023). See family description for details. This protein is (nearly) identical to the holin from phage PaP3 except for 22 N-terminal amino acids with a third TMS in the latter protein (GenBank acc # NP_775222.1) that are lacking in 1.E.67.1.1. It is likely that the 1.E.67.1.1 protein is N-terminally truncated, as all other members of the family are longer with 3 TMSs.
  Example: Holin of P. aeruginoisa phage HZ2201
  Substrates: molecule
  Protein: WIC41687.1 - holin - Pseudomonas phage HZ2201 - 2 TMS

1.E.67.1.2  Holin of 119 aas and 3 TMSs (Fei et al. 2023). See family description for details.
  Example: Holin of Vibrio phage 1.204.O._10N.222.46.F12
  Substrates: molecule
  Protein: YP_009817574.1 - Vibrio phage

1.E.67.1.3  Holin of 89 aas and 3 TMSs.
  Example: Holin of phage MedPE-SWcel-C56
  Substrates: molecule
  Protein: YP_009786378.1

1.E.67.1.4  Putative holin of 96 aas and 3 TMSs.
  Example: Holin of Alishewanella sp. WH16-1
  Substrates: molecule
  Protein: WP_057785331.1 - hypothetical protein - Alishewanella sp. WH16-1 - 2 TMS

1.E.67.1.5  Uncharacterized protein of 98 aas and 3 TMSs.
  Example: UP of Rheinheimera soli
  Protein: WP_310274530.1 - hypothetical protein - Rheinheimera soli - 3 TMS

1.E.67.1.6  Uncharacterized putative holin protein of 122 aas and 3 N-terminal TMSs.
  Example: UP of Pseudomonas phage GP100
  Protein: SPF82126.1 - hypothetical protein - Pseudomonas phage GP100 - 3 TMS